iAM_Pf480: Amino acid metabolism: Proline and Arginine metabolism
Organism: Plasmodium falciparum 3D7
1 reaction and 1 gene.
The model file names no subsystems; reactions are grouped by the subsystem or pathway that their identifiers have in BiGG, VMH, KEGG or MetaCyc, so a group may be only a fragment of its pathway.

reaction | equation | compartment | EC | gene rule | PMID
PROAKGOX1: Prolyl 4-hydroxylase | 2-Oxoglutarate + O2 + L-Proline → Trans 4 Hydroxy L proline + CO2 + Succinate | cytosol | 1.14.11.2 | PF3D7_0814500 | -